Biosynthesis of NAI-112 in Actinoplanes sp. DSM24059

Organism: Actinoplanes sp. DSM24059 (NCBI taxon 1433141)
Biosynthetic class: ribosomal, RiPP (RiPP type Lanthipeptide)
Locus: KF765778, positions 1-11487. Evidence linking the locus to the compound: Correlation of genomic and metabolomic data [doi:10.1021/cb400692w]
Annotation: completeness complete, quality low, entry pending.

Compounds
NAI-112: C109H147N25O31S2, 2366.0136 Da; class Glycopeptide; moieties labionin-containing lanthipeptide; SMILES C=C1NC(=O)C(NC(=O)C2CCCN2C(=O)C(CC2=CN(C3OC(C)C(O)C(O)C3O)C3=C2C=CC=C3)NC(=O)CNC(=O)C2CCCN2C(=O)C2CSCC3(CC(NC(=O)C(N)C(C)C)C(=O)NC(=CC)C(=O)NC(CC(C)C)C(=O)N3)C(=O)NC(C(C)C)C(=O)NC(CO)C(=O)NC(CO)C(=O)N3CCCC3C(=O)N2)CC2(NC(=O)C(CC3=CC=CC=C3)NC1=O)C(=O)NC(CC1=CNC3=C1C=CC=C3)C(=O)NC(CO)C(=O)NC(CC(N)=O)C(=O)NC(C(=O)O)CSC2C; bioactivity: other; structure evidence: NMR [doi:10.1021/cb400692w]; MS/MS [doi:10.1021/cb400692w]; Chemical derivatisation [doi:10.1021/cb400692w]

Genes, in cluster order
labT (AHB63589.1; 274 aa, + strand): LabT2. predicted role: transport
labP (AHB63590.1; 845 aa, + strand): LabP
labT_rename1 (AHB63591.1; 261 aa, + strand): LabT1. predicted role: transport
labH (AHB63592.1; 841 aa, + strand): ABC transporter permease
labKC (AHB63593.1; 893 aa, + strand): LabKC. predicted role: biosynthetic; domains micKC, Pkinase, LANC_like
labA (AHB63594.1; 43 aa, + strand): LabA
gtf (AHB63595.1; 429 aa, + strand): Gtf. predicted role: biosynthetic, additional; domains Glyco_transf_28

References: doi:10.1021/cb400692w